L-ascorbate biosynthesis in Oryza sativa subsp. japonica (Rice)

Class: Cofactor biosynthesis

Member: L-galactono-1,4-lactone dehydrogenase 1, mitochondrial, gene GLDH1 (Os11g0143500), UniProt Q2RAP0, EC 1.3.2.3
  L-galactono-1,4-lactone + 4 Fe(III)-[cytochrome c] = L-dehydroascorbate + 4 Fe(II)-[cytochrome c] + 5 H(+) [RHEA:32367]
  Cofactors: FAD
  Location: Mitochondrion membrane; Single-pass membrane protein
Member: L-galactono-1,4-lactone dehydrogenase 2, mitochondrial, gene GLDH2 (Os12g0139600), UniProt Q2QXY1, EC 1.3.2.3
  L-galactono-1,4-lactone + 4 Fe(III)-[cytochrome c] = L-dehydroascorbate + 4 Fe(II)-[cytochrome c] + 5 H(+) [RHEA:32367]
  Cofactors: FAD
  Location: Mitochondrion membrane; Single-pass membrane protein
  Function: Involved in the biosynthesis of ascorbic acid.
